Galactose metabolism in Homo sapiens (Human)

Class: Carbohydrate metabolism

Member: UDP-glucose 4-epimerase, gene GALE, UniProt Q14376, EC 5.1.3.2, 5.1.3.7
  UDP-alpha-D-glucose = UDP-alpha-D-galactose [RHEA:22168] PMID:22654673
  UDP-N-acetyl-alpha-D-glucosamine = UDP-N-acetyl-alpha-D-galactosamine [RHEA:20517] PMID:22654673
  Cofactors: NAD(+)
Member: Galactokinase, gene GALK1, UniProt P51570, EC 2.7.1.6
  alpha-D-galactose + ATP => alpha-D-galactose 1-phosphate + ADP + H(+) [RHEA:13553] PMID:12694189, PMID:7542884
  Function: Catalyzes the transfer of a phosphate from ATP to alpha-D-galactose and participates in the first committed step in the catabolism of galactose.
  Evidence for the pathway: experimental (PMID:12694189, PMID:7542884)
Member: Galactose mutarotase, gene GALM, UniProt Q96C23, EC 5.1.3.3
  beta-D-galactose => alpha-D-galactose [RHEA:28675] PMID:12753898
  alpha-D-glucose = beta-D-glucose [RHEA:10264] PMID:12753898
  Location: Cytoplasm
  Evidence for the pathway: curator inference (PMID:12753898)
Member: Galactose-1-phosphate uridylyltransferase, gene GALT, UniProt P07902, EC 2.7.7.12
  alpha-D-galactose 1-phosphate + UDP-alpha-D-glucose = alpha-D-glucose 1-phosphate + UDP-alpha-D-galactose [RHEA:13989] PMID:22461411, PMID:27005423
  Cofactors: Zn(2+)
  Function: Plays an important role in galactose metabolism.
  Evidence for the pathway: experimental (PMID:22461411, PMID:27005423)
